MNXR203241: reaction in the MetaNetX namespace

Reaction: diphosphate (MNXM11) + (2E,6E,10E)-geranylgeranyl-triacetate lactone (MNXM1411816) = triacetate lactone (MNXM3376) + (2E,6E,10E)-geranylgeranyl diphosphate (MNXM728266)
Mass and charge balanced.

The same reaction in each source database:
- Rhea 80863: triacetate lactone + (2E,6E,10E)-geranylgeranyl diphosphate = (2E,6E,10E)-geranylgeranyl-triacetate lactone + diphosphate
